# GLUT-1 Deficiency Syndrome (SMP0000580, PW000556)

Organism: Homo sapiens
Category: Metabolite Pathway / Disease

## Summary
GLUT1 deficiency syndrome, also called GLUT1-DS or De Vivo disease, is an autosomal dominant disorder and caused by a defective solute carrier family 2, facilitated glucose transporter member 1. Solute carrier family 2, facilitated glucose transporter member 1 transport D-glucose from cell into Golgi apparatus which D-glucose is substrate of lactose synthase. This disorder is characterized by dissipation of D-glucose in both Golgi apparatus and cell cytoplasm. Symptoms of the disorder include developmental delays of mental and motor. There is no cure for GLUT1 deficiency syndrome currently; but diet management can help control symptoms. It is estimated that 500 cases have been reported.

## Steps
1. Adenosine triphosphate + Uridine 5'-diphosphate => Adenosine diphosphate + Uridine triphosphate; enzyme: Nucleoside diphosphate kinase B (NME2); in Cytosol
2. Glucose 1-phosphate + Uridine triphosphate => Pyrophosphate + Uridine diphosphate glucose; enzyme: UTP--glucose-1-phosphate uridylyltransferase (UGP2); EC 2.7.7.9; in Cytosol
3. Glucose 1-phosphate + Uridine diphosphategalactose <=> Galactose 1-phosphate + Uridine diphosphate glucose; enzyme: Galactose-1-phosphate uridylyltransferase (GALT); EC 2.7.7.12; in Cytosol
4. Uridine 5'-diphosphate + Water => Uridine 5'-monophosphate + Phosphoric acid; enzyme: Soluble calcium-activated nucleotidase 1 (CANT1); EC 3.6.1.6; in Golgi apparatus
5. Transport: Uridine diphosphategalactose [Cytosol] + Uridine 5'-monophosphate [Golgi apparatus] => Uridine diphosphategalactose [Golgi apparatus] + Uridine 5'-monophosphate [Cytosol]; transporter: UDP-galactose translocator (SLC35A2)
6. Adenosine triphosphate + Uridine 5'-monophosphate => Adenosine diphosphate + Uridine 5'-diphosphate; enzyme: UMP-CMP kinase (CMPK1); in Cytosol
7. Glucose 1-phosphate + Water => Phosphate + D-Glucose; enzyme: Glucose-6-phosphatase (G6PC1); EC 3.1.3.9; in Cytosol
8. Transport: D-Glucose [Cytosol] => D-Glucose [Golgi apparatus]; transporter: Solute carrier family 2, facilitated glucose transporter member 1 (SLC2A1)
9. D-Glucose + Uridine diphosphategalactose => α-Lactose + Uridine 5'-diphosphate; enzyme: Lactose synthase (LALBA, B4GALT1); in Golgi apparatus

## Proteins
Solute carrier family 2, facilitated glucose transporter member 1 (SLC2A1, P11166); UMP-CMP kinase (CMPK1, P30085); UDP-galactose translocator (SLC35A2, P78381); Nucleoside diphosphate kinase B (NME2, P22392); UTP--glucose-1-phosphate uridylyltransferase (UGP2, Q16851); Beta-1,4-galactosyltransferase 1 (B4GALT1, P15291); Glucose-6-phosphatase (G6PC1, P35575); Alpha-lactalbumin (LALBA, P00709); Galactose-1-phosphate uridylyltransferase (GALT, P07902); Soluble calcium-activated nucleotidase 1 (CANT1, Q8WVQ1)

## Metabolites
Adenosine diphosphate; Adenosine triphosphate; D-Glucose; Galactose 1-phosphate; Glucose 1-phosphate; Phosphate; Phosphoric acid; Pyrophosphate; Uridine 5'-diphosphate; Uridine 5'-monophosphate; Uridine diphosphate glucose; Uridine diphosphategalactose; Uridine triphosphate; Water; α-Lactose

## References
PMID 21556087, PMID 22683290, PMID 8211187, PMID 14702039, PMID 16625196, PMID 8354390, PMID 8631325, PMID 15489334, PMID 1988104